microRNA: hsa-miR-4732-5p
Species: Homo sapiens
Database: miRTarBase
Content: experimentally tested microRNA to target interactions; genes are those of the organism named

Weak evidence from HITS-CLIP, PMID 19536157 (2):
- ZNF724 (zinc finger protein 724)
- CHRNE (cholinergic receptor nicotinic epsilon subunit)

Weak evidence from HITS-CLIP, PMID 21572407 (2):
- NCBP2 (nuclear cap binding protein subunit 2)
- PRIMA1 (proline rich membrane anchor 1)

Weak evidence from HITS-CLIP, PMID 23313552 (2):
TRPV2, ZNF208

Weak evidence from HITS-CLIP, PMID 23824327 (11):
- TRUB2 (TruB pseudouridine synthase family member 2)
- COX19 (cytochrome c oxidase assembly factor COX19)
- PDHB (pyruvate dehydrogenase E1 subunit beta)
- KSR2 (kinase suppressor of ras 2)
- IL36B (interleukin 36 beta)
- YIPF4 (Yip1 domain family member 4)
- DOK6 (docking protein 6)
- TNNC1 (troponin C1, slow skeletal and cardiac type)
- ZNF383 (zinc finger protein 383)
- ST6GALNAC3 (ST6 N-acetylgalactosaminide alpha-2,6-sialyltransferase 3)
- ERBB3 (erb-b2 receptor tyrosine kinase 3)

Weak evidence from HITS-CLIP, PMID 24906430 (1):
- TGFBR2 (transforming growth factor beta receptor 2)

Weak evidence from HITS-CLIP, PMID 27418678 (8):
ABHD5, MAP2K2, TMEM245, APOBEC3C, SP110, MLXIP, TNC, FEM1A

Weak evidence from PAR-CLIP, PMID 20371350 (5):
ALKBH5, LRRC58, NUFIP2, VAMP8, ZNF431

Weak evidence from PAR-CLIP, PMID 21572407 (10):
C8orf33, EHD3, KIAA1549, NUBP1, OSCAR, RNF157, RNF20, SLC30A5, SNX4, ZIK1

Weak evidence from PAR-CLIP, PMID 22012620 (5):
- CD1D (CD1d molecule)
- ILDR1 (immunoglobulin like domain containing receptor 1)
- ZNF138 (zinc finger protein 138)
- SEC14L5 (SEC14 like lipid binding 5)
- QSER1 (glutamine and serine rich 1)

Weak evidence from PAR-CLIP, PMID 22100165 (3):
C21orf91, ZNF236, ZNF562

Weak evidence from PAR-CLIP, PMID 23446348 (10):
ALG1, EFHC1, LAYN, OARD1, OTUD6A, PFN2, RTN4RL1, SPCS1, TUBB2A, ZKSCAN4

Weak evidence from PAR-CLIP, PMID 23592263 (12):
DAZAP2, ENTHD1, HSP90AA1, NSD2, ENTPD7, CD4, MAP2K7, IL20RB, EDEM3, FRK, TOB2, ZC3HAV1L

Weak evidence from PAR-CLIP, PMID 24398324 (2):
- MFSD8 (major facilitator superfamily domain containing 8)
- NFATC2IP (nuclear factor of activated T cells 2 interacting protein)

Weak evidence from PAR-CLIP, PMID 26701625 (4):
CRX, HDGF, PTGES2, TUBB

Weak evidence from PAR-CLIP, PMID 27292025 (1):
- CDKN1A (cyclin dependent kinase inhibitor 1A)
